octylphenol
Rattus norvegicus, Comparative Toxicogenomics Database, MeSH C474055

Octylphenol results in increased expression of mRNA:
- Adipoq, Atxn3, Ccl7, Cd55, Clstn2, Dlg3, Emp1, Gabrp, Igsf6, Itgae, Itih4, Ldha, Marcks, Msmb, Muc4, Oxt, Resp18, Rpn2, S100a6, Sez6, Slc6a20a, Slpi, Src, Tank (PMID 17010207)
- Esr1, Esr2 (PMID 11108262)
- S100g (PMID 12062901)
- Slc2a2 (PMID 22946080)
- Sstr2 (PMID 15620428)

Octylphenol results in decreased expression of mRNA:
- Gck, Hnf1a, Ogdh, Pdx1, Slc2a2, Snap25 (PMID 22946080)
- Clu (PMID 17558187)
- Esr1 (PMID 15070829)
- Hsd3b1 (PMID 17229994)

Octylphenol results in increased secretion of protein:
- Prl (PMID 11108262)

Octylphenol results in increased expression of protein:
- S100g (PMID 15070829)

Octylphenol results in decreased expression of protein:
- Th (PMID 15620428)

Interactions in context:
- lycium barbarum polysaccharide inhibits the reaction [[nonylphenol co-treated with octylphenol] affects the expression of and results in increased activity of ACHE protein] (PMID 38642822)
- [nonylphenol co-treated with octylphenol] affects the expression of and results in increased activity of ACHE protein (PMID 38642822)
- 4-(4-fluorophenyl)-2-(4-hydroxyphenyl)-5-(4-pyridyl)imidazole inhibits the reaction [[nonylphenol co-treated with octylphenol] results in decreased expression of BDNF protein] (PMID 38642822)
- Acetylcysteine inhibits the reaction [[nonylphenol co-treated with octylphenol] results in decreased phosphorylation of BDNF protein] (PMID 38642822)
- lycium barbarum polysaccharide inhibits the reaction [[nonylphenol co-treated with octylphenol] results in decreased phosphorylation of BDNF protein] (PMID 38642822)
- [nonylphenol co-treated with octylphenol] results in decreased expression of BDNF protein (PMID 38642822)
- 4-(4-fluorophenyl)-2-(4-hydroxyphenyl)-5-(4-pyridyl)imidazole inhibits the reaction [[nonylphenol co-treated with octylphenol] results in decreased phosphorylation of CREB1 protein] (PMID 38642822)
- Acetylcysteine inhibits the reaction [[nonylphenol co-treated with octylphenol] results in decreased phosphorylation of CREB1 protein] (PMID 38642822)
- lycium barbarum polysaccharide inhibits the reaction [[nonylphenol co-treated with octylphenol] results in decreased phosphorylation of CREB1 protein] (PMID 38642822)
- [nonylphenol co-treated with octylphenol] results in decreased phosphorylation of CREB1 protein (PMID 38642822)
- lycium barbarum polysaccharide inhibits the reaction [[nonylphenol co-treated with octylphenol] results in decreased expression of HTR6 protein] (PMID 38642822)
- [nonylphenol co-treated with octylphenol] results in decreased expression of HTR6 protein (PMID 38642822)
- 4-(4-fluorophenyl)-2-(4-hydroxyphenyl)-5-(4-pyridyl)imidazole inhibits the reaction [[nonylphenol co-treated with octylphenol] results in decreased expression of MAOA protein] (PMID 38642822)
- Acetylcysteine inhibits the reaction [[nonylphenol co-treated with octylphenol] results in decreased expression of MAOA protein] (PMID 38642822)
- lycium barbarum polysaccharide inhibits the reaction [[nonylphenol co-treated with octylphenol] results in decreased expression of MAOA protein] (PMID 38642822)
- [nonylphenol co-treated with octylphenol] results in decreased expression of MAOA protein (PMID 38642822)
- Acetylcysteine inhibits the reaction [[nonylphenol co-treated with octylphenol] results in increased phosphorylation of MAPK11 protein] (PMID 38642822)
- lycium barbarum polysaccharide inhibits the reaction [[nonylphenol co-treated with octylphenol] results in increased phosphorylation of MAPK11 protein] (PMID 38642822)
- [nonylphenol co-treated with octylphenol] results in increased phosphorylation of MAPK11 protein (PMID 38642822)
- Acetylcysteine inhibits the reaction [[nonylphenol co-treated with octylphenol] results in increased phosphorylation of MAPK12 protein] (PMID 38642822)
- lycium barbarum polysaccharide inhibits the reaction [[nonylphenol co-treated with octylphenol] results in increased phosphorylation of MAPK12 protein] (PMID 38642822)
- [nonylphenol co-treated with octylphenol] results in increased phosphorylation of MAPK12 protein (PMID 38642822)
- Acetylcysteine inhibits the reaction [[nonylphenol co-treated with octylphenol] results in increased phosphorylation of MAPK13 protein] (PMID 38642822)
- lycium barbarum polysaccharide inhibits the reaction [[nonylphenol co-treated with octylphenol] results in increased phosphorylation of MAPK13 protein] (PMID 38642822)
- [nonylphenol co-treated with octylphenol] results in increased phosphorylation of MAPK13 protein (PMID 38642822)
- Acetylcysteine inhibits the reaction [[nonylphenol co-treated with octylphenol] results in increased phosphorylation of MAPK14 protein] (PMID 38642822)
- lycium barbarum polysaccharide inhibits the reaction [[nonylphenol co-treated with octylphenol] results in increased phosphorylation of MAPK14 protein] (PMID 38642822)
- [nonylphenol co-treated with octylphenol] results in increased phosphorylation of MAPK14 protein (PMID 38642822)
- 4-(4-fluorophenyl)-2-(4-hydroxyphenyl)-5-(4-pyridyl)imidazole inhibits the reaction [[nonylphenol co-treated with octylphenol] results in decreased phosphorylation of NTRK2 protein] (PMID 38642822)
- Acetylcysteine inhibits the reaction [[nonylphenol co-treated with octylphenol] results in decreased phosphorylation of NTRK2 protein] (PMID 38642822)
- lycium barbarum polysaccharide inhibits the reaction [[nonylphenol co-treated with octylphenol] results in decreased phosphorylation of NTRK2 protein] (PMID 38642822)
- [nonylphenol co-treated with octylphenol] results in decreased phosphorylation of NTRK2 protein (PMID 38642822)
- Fulvestrant inhibits the reaction [octylphenol results in increased expression of S100G mRNA] (PMID 17504770)
- 4-(4-fluorophenyl)-2-(4-hydroxyphenyl)-5-(4-pyridyl)imidazole inhibits the reaction [[nonylphenol co-treated with octylphenol] results in decreased expression of SIRT1 protein] (PMID 38642822)
- Acetylcysteine inhibits the reaction [[nonylphenol co-treated with octylphenol] results in decreased expression of SIRT1 protein] (PMID 38642822)
- lycium barbarum polysaccharide inhibits the reaction [[nonylphenol co-treated with octylphenol] results in decreased expression of SIRT1 protein] (PMID 38642822)
- [nonylphenol co-treated with octylphenol] results in decreased expression of SIRT1 protein (PMID 38642822)
- lycium barbarum polysaccharide inhibits the reaction [[nonylphenol co-treated with octylphenol] results in decreased expression of SOD1 protein] (PMID 38642822)
- [nonylphenol co-treated with octylphenol] results in decreased expression of SOD1 protein (PMID 38642822)

Effects on cell and tissue processes:
- [nonylphenol co-treated with octylphenol] results in decreased acetylcholine secretion, in PC12 Cells (PMID 38642822)
- lycium barbarum polysaccharide inhibits the reaction [[nonylphenol co-treated with octylphenol] results in decreased cell redox homeostasis], in PC12 Cells (PMID 38642822)
- [nonylphenol co-treated with octylphenol] results in decreased cell redox homeostasis, in PC12 Cells (PMID 38642822)
- lycium barbarum polysaccharide inhibits the reaction [[nonylphenol co-treated with octylphenol] results in increased positive regulation of reactive oxygen species biosynthetic process], in PC12 Cells (PMID 38642822)
- [nonylphenol co-treated with octylphenol] results in increased positive regulation of reactive oxygen species biosynthetic process, in PC12 Cells (PMID 38642822)
- lycium barbarum polysaccharide affects the reaction [[nonylphenol co-treated with octylphenol] results in increased positive regulation of serotonin secretion], in PC12 Cells (PMID 38642822)
- [nonylphenol co-treated with octylphenol] results in increased positive regulation of serotonin secretion, in PC12 Cells (PMID 38642822)
